# D-alanine---poly(phosphoribitol) ligase
EC 6.1.1.13
Class: Ligases > Forming carbon-oxygen bonds > Ligases forming aminoacyl-tRNA and related compounds
Systematic name: D-alanine:poly(phosphoribitol) ligase (AMP-forming)
Also called: D-alanyl-poly(phosphoribitol) synthetase; D-alanine: membrane acceptor ligase; D-alanine-D-alanyl carrier protein ligase; D-alanine-membrane acceptor ligase; D-alanine-activating enzyme

[Reaction]
  ATP + D-alanine + poly(ribitol phosphate) = AMP + diphosphate + O-D-alanyl-poly(ribitol phosphate)

[Reactions in KEGG]
  ATP + D-Alanine + G13185 <=> AMP + Diphosphate + G13186 (R12812)
  ATP + D-Alanine + alpha-Glycosylated WTA <=> AMP + Diphosphate + G13180 (R12863)
  ATP + D-Alanine + beta-Glycosylated WTA <=> AMP + Diphosphate + G13171 (R12867)
  ATP + D-Alanine + alpha-O-GlcNAcylated WTA <=> AMP + Diphosphate + G13175 (R12871)
  ATP + D-Alanine + beta-O-GlcNAcylated WTA <=> AMP + Diphosphate + G13177 (R12873)
  ATP + D-Alanine + G13178 <=> AMP + Diphosphate + G13179 (R12875)
  ATP + D-Alanine + G13192 <=> AMP + Diphosphate + G13193 (R12904)
  ATP + D-Alanine + Poly(ribitol phosphate) <=> AMP + Diphosphate + O-D-Alanyl-poly(ribitol phosphate) (R02718)

[Substrates]
  ATP; D-alanine; poly(ribitol phosphate)

[Products]
  AMP; diphosphate; O-D-alanyl-poly(ribitol phosphate)

[Pathways]
  D-Amino acid metabolism (map00470)
  Teichoic acid biosynthesis (map00552)
  Metabolic pathways (map01100)

[Comment]
  A thioester bond is formed transiently between D-alanine and the sulfhydryl group of the 4'-phosphopantetheine cofactor of D-alanyl carrier protein during the activation of the alanine. Involved in the synthesis of teichoic acids.

[Orthologs]
  D-alanine--poly(phosphoribitol) ligase subunit 2 (dltC, K14188)
  D-alanine--poly(phosphoribitol) ligase subunit 1 (dltA, K03367)

[History]
  EC 6.1.1.13 created 1965, modified 2001

[References]
  BADDILEY J and NEUHAUS FC. The enzymic activation of D-alanine. Biochem J 75:579-87 (1960) PMID:13795638
  Reusch VM Jr and Neuhaus FC. D-Alanine: membrane acceptor ligase from Lactobacillus casei. J Biol Chem 246:6136-43 (1971) PMID:4399593
  Perego M et al. Incorporation of D-alanine into lipoteichoic acid and wall teichoic acid in Bacillus subtilis. Identification of genes and regulation. J Biol Chem 270:15598-606 (1995) PMID:7797557
  Heaton MP and Neuhaus FC. Role of the D-alanyl carrier protein in the biosynthesis of D-alanyl-lipoteichoic acid. J Bacteriol 176:681-90 (1994) PMID:8300523
  Debabov DV et al. The D-Alanyl carrier protein in Lactobacillus casei: cloning, sequencing, and expression of dltC. J Bacteriol 178:3869-76 (1996) PMID:8682792
